MNXR193568: reaction in the MetaNetX namespace

Reaction: dTDP-beta-L-rhamnose (MNXM1106112) + alpha-L-Rha-(1->4)-alpha-D-Glc-(1->3)-alpha-D-GalNAc-PP-Und (MNXM1132646) = alpha-L-Rha-(1->2)-alpha-L-Rha-(1->4)-alpha-D-Glc-(1->3)-alpha-D-GalNAc-PP-Und (MNXM1132647) + dTDP (MNXM152) + H(+) (MNXM1)
Mass and charge balanced.
Compounds:
- dTDP-beta-L-rhamnose (MNXM1106112; chebi:57510), C16H24N2O15P2, charge -2, SMILES CC1=CN([C@H]2C[C@H](O)[C@@H](COP(=O)([O-])OP(=O)([O-])O[C@H]3O[C@@H](C)[C@H](O)[C@@H](O)[C@H]3O)O2)C(=O)NC1=O
- alpha-L-Rha-(1->4)-alpha-D-Glc-(1->3)-alpha-D-GalNAc-PP-Und (MNXM1132646; metacycM:CPD-23929), C75H123NO21P2, charge -2, SMILES CC(=O)N[C@H]1[C@@H](OP(=O)([O-])OP(=O)([O-])OC/C=C(/C)CC/C=C(/C)CC/C=C(/C)CC/C=C(/C)CC/C=C(/C)CC/C=C(/C)CC/C=C(/C)CC/C=C(/C)CC/C=C(\C)CC/C=C(\C)CCC=C(C)C)O[C@H](CO)[C@H](O)[C@@H]1O[C@H]1O[C@H](CO)[C@@H](O[C@@H]2O[C@@H](C)[C@H](O)[C@@H](O)[C@H]2O)[C@H](O)[C@H]1O
- alpha-L-Rha-(1->2)-alpha-L-Rha-(1->4)-alpha-D-Glc-(1->3)-alpha-D-GalNAc-PP-Und (MNXM1132647; metacycM:CPD-23930), C81H133NO25P2, charge -2, SMILES CC(=O)N[C@H]1[C@@H](OP(=O)([O-])OP(=O)([O-])OC/C=C(/C)CC/C=C(/C)CC/C=C(/C)CC/C=C(/C)CC/C=C(/C)CC/C=C(/C)CC/C=C(/C)CC/C=C(/C)CC/C=C(\C)CC/C=C(\C)CCC=C(C)C)O[C@H](CO)[C@H](O)[C@@H]1O[C@H]1O[C@H](CO)[C@@H](O[C@@H]2O[C@@H](C)[C@H](O)[C@@H](O)[C@H]2O[C@@H]2O[C@@H](C)[C@H](O)[C@@H](O)[C@H]2O)[C@H](O)[C@H]1O
- dTDP (MNXM152; chebi:58369), C10H13N2O11P2, charge -3, SMILES CC1=CN([C@H]2C[C@H](O)[C@@H](COP(=O)([O-])OP(=O)([O-])[O-])O2)C(=O)NC1=O
- H(+) (MNXM1; mnx:PROTON), H, charge 1, SMILES [H+]
EC numbers: 2.4.1

The same reaction in each source database:
- MetaCyc RXN-21962: dTDP-beta-L-rhamnose + alpha-L-Rha-(1->4)-alpha-D-Glc-(1->3)-alpha-D-GalNAc-PP-Und => dTDP + alpha-L-Rha-(1->2)-alpha-L-Rha-(1->4)-alpha-D-Glc-(1->3)-alpha-D-GalNAc-PP-Und + H+
